Act of Controlling Adult Stem Cell Dynamics: Insights from Animal Models
The Act of Controlling Adult Stem Cell Dynamics: Insights from Animal Models. Meera Krishnan, et al. Biomolecules. 2021 May;11(5):667. PMC8144950, F2

Genetic regulation of NSC (neural stem cell) dynamics. The role of different pathways in maintaining NSC proliferation, differentiation, and self-renewal are shown. In NSCs, Wnt, MAPK, and Hedgehog signaling acts as a positive regulator of proliferation where its upregulation increases NSC number. TGF-β, Notch, and Hippo pathways act to maintain the quiescent state of NSCs and promote stemness. JAK/STAT pathway is involved in decisions of lineage specification where upregulated signal induces astrocyte differentiation and downregulated signal induces neural differentiation. MAPK is also involved in NSC migration towards the site of injury.
